Candidate Homo sapiens genes, from OCR of the figure and alias matching: NLRP3, AP2B1, STAT3, ELL, IRF4, ALDH1A2, XBP1

Caption: Roles of FFA2 in immune cell populations. In neutrophils, activation of FFA2 triggers chemotaxis and potentially promotes neutrophil survival or apoptosis, promotes superoxide production (in crosstalk with P2Y2R) and the production of the cytokine IL-1β. Complementing this action, in ILC3 cells, activation of FFA2 leads to an upregulation of IL-1R, which is in turn activated by IL-1β to produce IL-22. FFA2 activation also directly leads to IL-22 production via the Akt/ERK1/2- signal transducer and activator of transcription 3– RAR-related orphan receptor γ t axis in these cells. In dendritic cells, activation leads to the production of BAFF and A2ALD1a2, the latter of which catalyses the production of retinoic acid, which along with BAFF promotes B-cell differentiation into plasma cells. FFA2 may also be involved in IgA/IgG release via an unknown mechanism. Activation of FFA2 in type 2 macrophages promotes the release of TNFα, as well as bacteriocidal activity through an unknown pathway. FFA2 may also function as a coreceptor for the influenza A virus, triggering a β-arrestin-1-dependent internalisation of the virus. AKT, protein kinase B; ALDH1A2, aldehyde dehydrogenase 1 family, member A2; AP2B1, AP-2 complex subunit beta; BAFF, B-cell activating factor; Blimp1, B-lymphocyte-induced maturation protein-1; ERK, extracellular signal–regulated kinase; IAV, influenza A virus; IgA, immunoglobulin A; IgG, immunoglobulin G; IL-1β, interleukin 1β; IL-22, interleukin-22; ILC3, type 3 innate lymphoid cells; IRF4, interferon regulatory factor 4; NADPH, nicotinamide adenine dinucleotide phosphate; NLRP3, NOD-, LRR- and pyrin domain-containing protein 3; P2Y2, P2Y purinoreceptor 2; RA, retinoic acid; ROS, reactive oxygen species; TNFα, tumour necrosis factor α; STAT3, signal transducer and activator of transcription 3; RORγt, RAR-related orphan receptor γ t; ROS, reactive oxygen species; SA, sialic acid; XBP1, X-box binding protein 1.
Paper: Metabolic and inflammatory functions of short-chain fatty acid receptors. Daniele Bolognini, et al. Curr Opin Endocr Metab Res. 2021 Feb;16:1-9. PMC7332907, F2
Pathway figure: Roles of FFA2 in immune cell populations
